Relations of Homo sapiens SLC9C1 in Comparative Toxicogenomics Database, through Pathway Commons

SLC9C1 is affected by Lactic Acid [PMID 30851411]; aflatoxin B1 [PMID 22100608, 30157460]; benzo[a]pyrene [PMID 27901495]; permethrin [PMID 37047231].